MNXR182737: TrnRxn_cpd30687

Reaction: sodium nitrite [side 1] = sodium nitrite [side 2]
Mass and charge balanced. Transport between compartments.
Compounds:
- sodium nitrite (MNXM161186; chebi:78870), NNaO2, charge 0, SMILES O=N[O-].[Na+]

The same reaction in each source database:
- ModelSEED rxn39129 (TrnRxn_cpd30687): Sodium nitrite [inside] = Sodium nitrite [outside]
